ANG-TUBB6 complex
Homo sapiens, CORUM

Human angiogenin (hAng) is a member of the ribonuclease A superfamily and a potent inducer of neovascularization. The protein is also involved in many physiological processes, such as pregnancy, by promoting normal vascular development, as well as innate immunity by presenting antibacterial and antiviral activity. It was found to interact with the cytoplasmic tubulin TUBB6, a key for cytoskeleton organization in osteoclasts and for bone resorption (PMID: 28777577, 34869381).

Functions: vasculogenesis; RNA nuclease activity; beta-tubulin binding
Disease: hAng has been associated with amyotrophic lateral sclerosis (ALS) and Parkinson’s disease, revealing that it plays a role in neural development (PMID: 28777577).
Cell line: human umbilical vein cell line EA.hy926
Purification: coimmunoprecipitation; western blot; Identification by mass spectrometry
Reference: PMID 28777577

Subunits (2):
- ANG (angiogenin): Angiogenin
- TUBB6 (tubulin beta 6 class V): Tubulin beta-6 chain
